Thiamine diphosphate biosynthesis in Bacillus cereus (strain Q1)

Class: Cofactor biosynthesis

Member: Phosphomethylpyrimidine synthase, gene thiC (BCQ_5055), UniProt B9J5N4, EC 4.1.99.17
  5-amino-1-(5-phospho-beta-D-ribosyl)imidazole + S-adenosyl-L-methionine = 4-amino-2-methyl-5-(phosphooxymethyl)pyrimidine + CO + 5'-deoxyadenosine + formate + L-methionine + 3 H(+) [RHEA:24840]
  Cofactors: [4Fe-4S] cluster
  Function: Catalyzes the synthesis of the hydroxymethylpyrimidine phosphate (HMP-P) moiety of thiamine from aminoimidazole ribotide (AIR) in a radical S-adenosyl-L-methionine (SAM)-dependent reaction.
  Evidence for the pathway: by sequence model
Member: Thiazole synthase, gene thiG (BCQ_0823), UniProt B9J523, EC 2.8.1.10
  [ThiS sulfur-carrier protein]-C-terminal-Gly-aminoethanethioate + 2-iminoacetate + 1-deoxy-D-xylulose 5-phosphate = [ThiS sulfur-carrier protein]-C-terminal Gly-Gly + 2-[(2R,5Z)-2-carboxy-4-methylthiazol-5(2H)-ylidene]ethyl phosphate + 2 H2O + H(+) [RHEA:26297]
  Location: Cytoplasm
  Function: Catalyzes the rearrangement of 1-deoxy-D-xylulose 5-phosphate (DXP) to produce the thiazole phosphate moiety of thiamine. Sulfur is provided by the thiocarboxylate moiety of the carrier protein ThiS. In vitro, sulfur can be provided by H(2)S.
  Evidence for the pathway: by sequence model
Member: Probable tRNA sulfurtransferase, gene thiI (BCQ_4463), UniProt B9J151, EC 2.8.1.4
  [ThiI sulfur-carrier protein]-S-sulfanyl-L-cysteine + a uridine in tRNA + 2 reduced [2Fe-2S]-[ferredoxin] + ATP + H(+) = [ThiI sulfur-carrier protein]-L-cysteine + a 4-thiouridine in tRNA + 2 oxidized [2Fe-2S]-[ferredoxin] + AMP + diphosphate [RHEA:24176]
  [ThiS sulfur-carrier protein]-C-terminal Gly-Gly-AMP + S-sulfanyl-L-cysteinyl-[cysteine desulfurase] + AH2 = [ThiS sulfur-carrier protein]-C-terminal-Gly-aminoethanethioate + L-cysteinyl-[cysteine desulfurase] + A + AMP + 2 H(+) [RHEA:43340]
  Location: Cytoplasm
  Function: Catalyzes the ATP-dependent transfer of a sulfur to tRNA to produce 4-thiouridine in position 8 of tRNAs, which functions as a near-UV photosensor. Also catalyzes the transfer of sulfur to the sulfur carrier protein ThiS, forming ThiS-thiocarboxylate. This is a step in the synthesis of thiazole, in the thiamine biosynthesis pathway. The sulfur is donated as persulfide by IscS.
  Evidence for the pathway: by sequence model

Sub-pathway: 4-methyl-5-(2-phosphoethyl)-thiazole from 5-(2-hydroxyethyl)-4-methylthiazole
Step 1 of 1: Hydroxyethylthiazole kinase, gene thiM (BCQ_0461), UniProt B9J2L4, EC 2.7.1.50
  5-(2-hydroxyethyl)-4-methylthiazole + ATP = 4-methyl-5-(2-phosphooxyethyl)-thiazole + ADP + H(+) [RHEA:24212]
  Cofactors: Mg(2+)
  Function: Catalyzes the phosphorylation of the hydroxyl group of 4-methyl-5-beta-hydroxyethylthiazole (THZ).
  Evidence for the pathway: by sequence model

Sub-pathway: thiamine phosphate from 4-amino-2-methyl-5-diphosphomethylpyrimidine and 4-methyl-5-(2-phosphoethyl)-thiazole
Step 1 of 1: Thiamine-phosphate synthase, gene thiE (BCQ_0462), UniProt B9J2L5, EC 2.5.1.3
  2-[(2R,5Z)-2-carboxy-4-methylthiazol-5(2H)-ylidene]ethyl phosphate + 4-amino-2-methyl-5-(diphosphooxymethyl)pyrimidine + 2 H(+) = thiamine phosphate + CO2 + diphosphate [RHEA:47844]
  2-(2-carboxy-4-methylthiazol-5-yl)ethyl phosphate + 4-amino-2-methyl-5-(diphosphooxymethyl)pyrimidine + 2 H(+) = thiamine phosphate + CO2 + diphosphate [RHEA:47848]
  4-methyl-5-(2-phosphooxyethyl)-thiazole + 4-amino-2-methyl-5-(diphosphooxymethyl)pyrimidine + H(+) = thiamine phosphate + diphosphate [RHEA:22328]
  Cofactors: Mg(2+)
  Evidence for the pathway: by sequence model
